Organism: Homo sapiens
Source: OmniPath curated transcription factor targets (part 5 of 6)

Targets, with the resources that list them, continued:
- PSMA1 (proteasome 20S subunit alpha 1): HTRIdb; PMID 20554955
- PSMA2: HTRIdb; PMID 20554955
- PSMB1: HTRIdb; PMID 20554955
- PSMB2: HTRIdb; PMID 20554955
- PSMB8: HTRIdb; PMID 20554955
- PSMB9: HTRIdb; PMID 20554955
- PSMD1 (proteasome 26S subunit, non-ATPase 1): HTRIdb; PMID 20554955
- PSMD14: HTRIdb; PMID 20554955
- PSMD4: HTRIdb; PMID 20554955
- PSMD5: HTRIdb; PMID 20554955
- PSME4 (proteasome activator subunit 4): HTRIdb; PMID 20554955
- PSTPIP1: HTRIdb; PMID 20554955
- PTAFR: HTRIdb; PMID 20554955
- PTAR1: HTRIdb; PMID 20554955
- PTCD3: HTRIdb; PMID 20554955
- PTCH1: HTRIdb; PMID 20554955
- PTCH2: HTRIdb; PMID 20554955
- PTDSS1: HTRIdb; PMID 20554955
- PTEN: HTRIdb; PMID 20554955
- PTGDR: HTRIdb; PMID 20554955
- PTGER2: HTRIdb; PMID 20554955
- PTGER3: HTRIdb; PMID 20554955
- PTGER4: HTRIdb; PMID 20554955
- PTGES3: HTRIdb; PMID 20554955
- PTGIS: HTRIdb; PMID 20554955
- PTK2: HTRIdb; PMID 20554955
- PTK2B: HTRIdb; PMID 20554955
- PTOV1: HTRIdb; PMID 20554955
- PTP4A1: HTRIdb; PMID 20554955
- PTP4A2: HTRIdb; PMID 20554955
- PTPN1: HTRIdb; PMID 20554955
- PTPN14: HTRIdb; PMID 20554955
- PTPN2: HTRIdb; PMID 20554955
- PTPN22: CollecTRI, HTRIdb, IntAct; PMID 25567984, 20554955
- PTPN4: HTRIdb; PMID 20554955
- PTPRA: HTRIdb; PMID 20554955
- PTPRB: HTRIdb; PMID 20554955
- PTPRC (protein tyrosine phosphatase receptor type C): HTRIdb; PMID 20554955
- PTPRD: HTRIdb; PMID 20554955
- PTPRE: HTRIdb; PMID 20554955
- PTPRJ: HTRIdb; PMID 20554955
- PTPRK: HTRIdb; PMID 20554955
- PTPRO: HTRIdb; PMID 20554955
- PTPRR: HTRIdb; PMID 20554955
- PUDP: HTRIdb; PMID 20554955
- PUM1: HTRIdb; PMID 20554955
- PUM2: HTRIdb; PMID 20554955
- PUM3: HTRIdb; PMID 20554955
- PURG: HTRIdb; PMID 20554955
- PUS10: HTRIdb; PMID 20554955
- PWP2: HTRIdb; PMID 20554955
- PXK (PX domain containing serine/threonine kinase like): HTRIdb; PMID 20554955
- PXN: HTRIdb; PMID 20554955
- PXT1: HTRIdb; PMID 20554955
- PYGM: HTRIdb; PMID 20554955
- PYHIN1: HTRIdb; PMID 20554955
- PYM1 (PYM1 exon junction complex associated factor): HTRIdb; PMID 20554955
- QKI: HTRIdb; PMID 20554955
- QNG1: HTRIdb; PMID 20554955
- QPCT: HTRIdb; PMID 20554955
- QPRT: HTRIdb; PMID 20554955
- QRICH2 (glutamine rich 2): HTRIdb; PMID 20554955
- QRSL1: HTRIdb; PMID 20554955
- QSER1: HTRIdb; PMID 20554955
- QSOX2: HTRIdb; PMID 20554955
- QTGAL: HTRIdb; PMID 20554955
- QTMAN: HTRIdb; PMID 20554955
- R3HDM1: HTRIdb; PMID 20554955
- RAB11A: HTRIdb; PMID 20554955
- RAB11FIP1: HTRIdb; PMID 20554955
- RAB11FIP2: HTRIdb; PMID 20554955
- RAB14: HTRIdb; PMID 20554955
- RAB15: HTRIdb; PMID 20554955
- RAB18: HTRIdb; PMID 20554955
- RAB27A: HTRIdb; PMID 20554955
- RAB2A: HTRIdb; PMID 20554955
- RAB30: HTRIdb; PMID 20554955
- RAB31: HTRIdb; PMID 20554955
- RAB33A: HTRIdb; PMID 20554955
- RAB35: HTRIdb; PMID 20554955
- RAB3GAP1: HTRIdb; PMID 20554955
- RAB3GAP2: HTRIdb; PMID 20554955
- RAB43: HTRIdb; PMID 20554955
- RAB4A (RAB4A, member RAS oncogene family): HTRIdb; PMID 20554955
- RAB5A: HTRIdb; PMID 20554955
- RAB7A: HTRIdb; PMID 20554955
- RAB8B: HTRIdb; PMID 20554955
- RABGAP1L: HTRIdb; PMID 20554955
- RAD21: HTRIdb; PMID 20554955
- RAD23B (RAD23 nucleotide excision repair protein B): HTRIdb; PMID 20554955
- RAD50: HTRIdb; PMID 20554955
- RAD51B: HTRIdb; PMID 20554955
- RAD51D: HTRIdb; PMID 20554955
- RAET1E (retinoic acid early transcript 1E): HTRIdb; PMID 20554955
- RALGAPA1: HTRIdb; PMID 20554955
- RALGAPA2: HTRIdb; PMID 20554955
- RALGPS1: HTRIdb; PMID 20554955
- RALGPS2: HTRIdb; PMID 20554955
- RALYL: HTRIdb; PMID 20554955
- RANBP2: HTRIdb; PMID 20554955
- RANBP3L: HTRIdb; PMID 20554955
- RANBP9: HTRIdb; PMID 20554955
- RAP1A: HTRIdb; PMID 20554955
- RAP1B: HTRIdb; PMID 20554955
- RAP1BL: HTRIdb; PMID 20554955
- RAP1GDS1: HTRIdb; PMID 20554955
- RAP2B: HTRIdb; PMID 20554955
- RAPGEF1: HTRIdb; PMID 20554955
- RAPGEF2: HTRIdb; PMID 20554955
- RAPGEF4: HTRIdb; PMID 20554955
- RAPGEF5: HTRIdb; PMID 20554955
- RAPGEF6: HTRIdb; PMID 20554955
- RARA: HTRIdb; PMID 20554955
- RARG: HTRIdb; PMID 20554955
- RASA1: HTRIdb; PMID 20554955
- RASA2: HTRIdb; PMID 20554955
- RASA3: HTRIdb; PMID 20554955
- RASAL2: HTRIdb; PMID 20554955
- RASEF (RAS and EF-hand domain containing): HTRIdb; PMID 20554955
- RASGEF1B (RasGEF domain family member 1B): HTRIdb; PMID 20554955
- RASGRF2: HTRIdb; PMID 20554955
- RASGRP1: HTRIdb; PMID 20554955
- RASGRP2: HTRIdb; PMID 20554955
- RASGRP3: HTRIdb; PMID 20554955
- RASGRP4: HTRIdb; PMID 20554955
- RASSF2: HTRIdb; PMID 20554955
- RASSF3: HTRIdb; PMID 20554955
- RASSF5: HTRIdb; PMID 20554955
- RASSF6 (Ras association domain family member 6): HTRIdb; PMID 20554955
- RB1: HTRIdb; PMID 20554955
- RBBP4: HTRIdb; PMID 20554955
- RBBP5 (RB binding protein 5, histone lysine methyltransferase complex subunit): HTRIdb; PMID 20554955
- RBFOX1: HTRIdb; PMID 20554955
- RBL2: HTRIdb; PMID 20554955
- RBM12 (RNA binding motif protein 12): HTRIdb; PMID 20554955
- RBM17 (RNA binding motif protein 17): HTRIdb; PMID 20554955
- RBM20: HTRIdb; PMID 20554955
- RBM23: HTRIdb; PMID 20554955
- RBM26: HTRIdb; PMID 20554955
- RBM27: HTRIdb; PMID 20554955
- RBM33: HTRIdb; PMID 20554955
- RBM39: HTRIdb; PMID 20554955
- RBM47: HTRIdb; PMID 20554955
- RBMS1: HTRIdb; PMID 20554955
- RBMS2: HTRIdb; PMID 20554955
- RBMS3: HTRIdb; PMID 20554955
- RBMX: HTRIdb; PMID 20554955
- RBPMS: HTRIdb; PMID 20554955
- RBSN (rabenosyn, RAB effector): HTRIdb; PMID 20554955
- RCAN3: HTRIdb; PMID 20554955
- RCBTB1 (RCC1 and BTB domain containing protein 1): HTRIdb; PMID 20554955
- RCBTB2: HTRIdb; PMID 20554955
- RCC2: HTRIdb; PMID 20554955
- RCHY1: HTRIdb; PMID 20554955
- RCL1 (RNA terminal phosphate cyclase like 1): HTRIdb; PMID 20554955
- RCN3: HTRIdb; PMID 20554955
- RCOR3: HTRIdb; PMID 20554955
- RCSD1: HTRIdb; PMID 20554955
- RDH10: HTRIdb; PMID 20554955
- REDIC1: HTRIdb; PMID 20554955
- REEP3: HTRIdb; PMID 20554955
- REEP5: HTRIdb; PMID 20554955
- REL: HTRIdb; PMID 20554955
- RELL1: HTRIdb; PMID 20554955
- RELL2: HTRIdb; PMID 20554955
- RELT: HTRIdb; PMID 20554955
- REM2: HTRIdb; PMID 20554955
- REPS1: HTRIdb; PMID 20554955
- RERE: HTRIdb; PMID 20554955
- RESF1: HTRIdb; PMID 20554955
- RET: HTRIdb; PMID 20554955
- RETREG2: HTRIdb; PMID 20554955
- REV3L: HTRIdb; PMID 20554955
- RFC1: HTRIdb; PMID 20554955
- RFFL: HTRIdb; PMID 20554955
- RFT1: HTRIdb; PMID 20554955
- RFTN1: HTRIdb; PMID 20554955
- RFWD3: HTRIdb; PMID 20554955
- RFX2: HTRIdb; PMID 20554955
- RFX3: HTRIdb; PMID 20554955
- RFX5: HTRIdb; PMID 20554955
- RFX7: HTRIdb; PMID 20554955
- RFXANK: HTRIdb; PMID 20554955
- RGCC: HTRIdb; PMID 20554955
- RGL1: HTRIdb; PMID 20554955
- RGL2: HTRIdb; PMID 20554955
- RGL4: HTRIdb; PMID 20554955
- RGMB: HTRIdb; PMID 20554955
- RGPD1: HTRIdb; PMID 20554955
- RGPD2 (RANBP2 like and GRIP domain containing 2): HTRIdb; PMID 20554955
- RGPD3: HTRIdb; PMID 20554955
- RGPD4: HTRIdb; PMID 20554955
- RGPD5: HTRIdb; PMID 20554955
- RGPD8: HTRIdb; PMID 20554955
- RGR: HTRIdb; PMID 20554955
- RGS1: HTRIdb; PMID 20554955
- RGS16: HTRIdb; PMID 20554955
- RGS2 (regulator of G protein signaling 2): HTRIdb; PMID 20554955
- RGS3 (regulator of G protein signaling 3): HTRIdb; PMID 20554955
- RGS6: HTRIdb; PMID 20554955
- RGS9: HTRIdb; PMID 20554955
- RHBDD1: HTRIdb; PMID 20554955
- RHBDD3: HTRIdb; PMID 20554955
- RHBDF2: HTRIdb; PMID 20554955
- RHBDL3: HTRIdb; PMID 20554955
- RHCE: HTRIdb; PMID 20554955
- RHD: HTRIdb; PMID 20554955
- RHOBTB1: HTRIdb; PMID 20554955
- RHOBTB3: HTRIdb; PMID 20554955
- RHOF: HTRIdb; PMID 20554955
- RHOH: HTRIdb; PMID 20554955
- RHOQ: HTRIdb; PMID 20554955
- RIC1: HTRIdb; PMID 20554955
- RIC8B: HTRIdb; PMID 20554955
- RICTOR: HTRIdb; PMID 20554955
- RIMS2: HTRIdb; PMID 20554955
- RIN3: HTRIdb; PMID 20554955
- RIOK1: HTRIdb; PMID 20554955
- RIOK2 (RIO kinase 2): HTRIdb; PMID 20554955
- RIOK3: HTRIdb; PMID 20554955
- RIPOR1: HTRIdb; PMID 20554955
- RIPOR2: HTRIdb; PMID 20554955
- RLF: HTRIdb; PMID 20554955
- RLN1: HTRIdb; PMID 20554955
- RMC1: HTRIdb; PMID 20554955
- RMI1: HTRIdb; PMID 20554955
- RMI2: HTRIdb; PMID 20554955
- RMND5A (required for meiotic nuclear division 5 homolog A): HTRIdb; PMID 20554955
- RNASE1: HTRIdb; PMID 20554955
- RNASE4 (ribonuclease A family member 4): HTRIdb; PMID 20554955
- RNASE6: HTRIdb; PMID 20554955
- RNASEH2B (ribonuclease H2 subunit B): HTRIdb; PMID 20554955
- RNASEL: HTRIdb; PMID 20554955
- RNASET2: HTRIdb; PMID 20554955
- RND1: HTRIdb; PMID 20554955
- RNF111: HTRIdb; PMID 20554955
- RNF115: HTRIdb; PMID 20554955
- RNF121: HTRIdb; PMID 20554955
- RNF122: HTRIdb; PMID 20554955
- RNF125: HTRIdb; PMID 20554955
- RNF144A (ring finger protein 144A): HTRIdb; PMID 20554955
- RNF145: HTRIdb; PMID 20554955
- RNF146: HTRIdb; PMID 20554955
- RNF149: HTRIdb; PMID 20554955
- RNF157: HTRIdb; PMID 20554955
- RNF168: HTRIdb; PMID 20554955
- RNF175: HTRIdb; PMID 20554955
- RNF19A: HTRIdb; PMID 20554955
- RNF19B: HTRIdb; PMID 20554955
- RNF214 (ring finger protein 214): HTRIdb; PMID 20554955
- RNF216: HTRIdb; PMID 20554955
- RNF217: HTRIdb; PMID 20554955
- RNF222: HTRIdb; PMID 20554955
- RNF38: HTRIdb; PMID 20554955
- RNF43: HTRIdb; PMID 20554955
- RNF7: HTRIdb; PMID 20554955
- RNF8 (ring finger protein 8): HTRIdb; PMID 20554955
- RNFT2: HTRIdb; PMID 20554955
- RNGTT: HTRIdb; PMID 20554955
- RNLS: HTRIdb; PMID 20554955
- ROBO1: HTRIdb; PMID 20554955
- ROBO2: HTRIdb; PMID 20554955
- ROCK1: HTRIdb; PMID 20554955
- ROM1 (retinal outer segment membrane protein 1): HTRIdb; PMID 20554955
- RORA (RAR related orphan receptor A): HTRIdb; PMID 20554955
- ROS1: HTRIdb; PMID 20554955
- RPA1: HTRIdb; PMID 20554955
- RPAP2: HTRIdb; PMID 20554955
- RPAP3: HTRIdb; PMID 20554955
- RPGRIP1: HTRIdb; PMID 20554955
- RPH3A: HTRIdb; PMID 20554955
- RPL13AP3: HTRIdb; PMID 20554955
- RPL15: HTRIdb; PMID 20554955
- RPL17: HTRIdb; PMID 20554955
- RPL26: HTRIdb; PMID 20554955
- RPL32 (ribosomal protein L32): HTRIdb; PMID 20554955
- RPL4: HTRIdb; PMID 20554955
- RPL41: HTRIdb; PMID 20554955
- RPL7: HTRIdb; PMID 20554955
- RPL7L1: HTRIdb; PMID 20554955
- RPL9P8: HTRIdb; PMID 20554955
- RPP14: HTRIdb; PMID 20554955
- RPP38: HTRIdb; PMID 20554955
- RPRD2: HTRIdb; PMID 20554955
- RPS12: HTRIdb; PMID 20554955
- RPS17: HTRIdb; PMID 20554955
- RPS18: HTRIdb; PMID 20554955
- RPS24: HTRIdb; PMID 20554955
- RPS25 (ribosomal protein S25): HTRIdb; PMID 20554955
- RPS28: HTRIdb; PMID 20554955
- RPS6KA2: HTRIdb; PMID 20554955
- RPS6KA3: HTRIdb; PMID 20554955
- RPS6KA5 (ribosomal protein S6 kinase A5): HTRIdb; PMID 20554955
- RPTOR: HTRIdb; PMID 20554955
- RRAGC: HTRIdb; PMID 20554955
- RRAGD (Ras related GTP binding D): HTRIdb; PMID 20554955
- RRAS2: HTRIdb; PMID 20554955
- RRM2: HTRIdb; PMID 20554955; HTRIdb; PMID 20554955
- RRM2B: HTRIdb; PMID 20554955
- RRS1: HTRIdb; PMID 20554955
- RSAD2: HTRIdb; PMID 20554955
- RSBN1: HTRIdb; PMID 20554955
- RSL24D1: HTRIdb; PMID 20554955
- RSPH3 (radial spoke head 3): HTRIdb; PMID 20554955
- RSPO2: HTRIdb; PMID 20554955
- RSRC1: HTRIdb; PMID 20554955
- RSRP1: HTRIdb; PMID 20554955
- RTKN2 (rhotekin 2): HTRIdb; PMID 20554955
- RTN4: HTRIdb; PMID 20554955
- RTN4IP1: HTRIdb; PMID 20554955
- RTRAF (RNA transcription, translation and transport factor): HTRIdb; PMID 20554955
- RUBCN: HTRIdb; PMID 20554955
- RUBCNL: HTRIdb; PMID 20554955
- RUFY2: HTRIdb; PMID 20554955
- RUFY3 (RUN and FYVE domain containing 3): HTRIdb; PMID 20554955
- RUNDC1: HTRIdb; PMID 20554955
- RUNX1: HTRIdb; PMID 20554955
- RUNX1T1: HTRIdb; PMID 20554955
- RUNX2: HTRIdb; PMID 20554955
- RUNX3: HTRIdb; PMID 20554955
- RUVBL1: HTRIdb; PMID 20554955
- RXFP2: HTRIdb; PMID 20554955
- RXRB: HTRIdb; PMID 20554955
- RXYLT1: HTRIdb; PMID 20554955
- RYBP: HTRIdb; PMID 20554955
- RYK: HTRIdb; PMID 20554955
- RYR1: HTRIdb; PMID 20554955
- S100A11: HTRIdb; PMID 20554955
- S100A3 (S100 calcium binding protein A3): HTRIdb; PMID 20554955
- S100A4 (S100 calcium binding protein A4): HTRIdb; PMID 20554955
- S100A5: HTRIdb; PMID 20554955
- S100A6: HTRIdb; PMID 20554955
- S100P: HTRIdb; PMID 20554955
- S100PBP: HTRIdb; PMID 20554955
- S1PR1: HTRIdb; PMID 20554955
- SAC3D1: HTRIdb; PMID 20554955
- SACM1L: HTRIdb; PMID 20554955
- SACS: HTRIdb; PMID 20554955
- SAE1: HTRIdb; PMID 20554955
- SALL3: HTRIdb; PMID 20554955
- SAMD13: HTRIdb; PMID 20554955
- SAMD14: HTRIdb; PMID 20554955
- SAMD3: HTRIdb; PMID 20554955
- SAMD4A: HTRIdb; PMID 20554955
- SAMHD1: HTRIdb; PMID 20554955
- SAMSN1: HTRIdb; PMID 20554955
- SAP30: HTRIdb; PMID 20554955
- SAR1B: HTRIdb; PMID 20554955
- SARAF: HTRIdb; PMID 20554955
- SASH1: HTRIdb; PMID 20554955
- SASS6: HTRIdb; PMID 20554955
- SATB1: CollecTRI, DoRothEA, HTRIdb, TRRUST; PMID 21743493, 20554955
- SATB2: HTRIdb; PMID 20554955
- SAXO6: HTRIdb; PMID 20554955
- SAYSD1: HTRIdb; PMID 20554955
- SBF2: HTRIdb; PMID 20554955
- SC5D: HTRIdb; PMID 20554955
- SCAF8: HTRIdb; PMID 20554955
- SCAI: HTRIdb; PMID 20554955
- SCAND2P: HTRIdb; PMID 20554955
- SCD: HTRIdb; PMID 20554955
- SCFD2: HTRIdb; PMID 20554955
- SCG3 (secretogranin III): HTRIdb; PMID 20554955
- SCGB1A1: HTRIdb; PMID 20554955
- SCML4: HTRIdb; PMID 20554955
- SCOC: HTRIdb; PMID 20554955
- SCP2: HTRIdb; PMID 20554955
- SCPEP1: HTRIdb; PMID 20554955
- SCRG1: HTRIdb; PMID 20554955
- SCRN2: HTRIdb; PMID 20554955
- SDCBP (syndecan binding protein): HTRIdb; PMID 20554955
- SDCCAG8: HTRIdb; PMID 20554955
- SDE2: HTRIdb; PMID 20554955
- SEC11A: HTRIdb; PMID 20554955
- SEC11C: HTRIdb; PMID 20554955
- SEC14L2: HTRIdb; PMID 20554955
- SEC16B: HTRIdb; PMID 20554955
- SEC22B: HTRIdb; PMID 20554955
- SEC22C: HTRIdb; PMID 20554955
- SEC24A: HTRIdb; PMID 20554955
- SEC24D: HTRIdb; PMID 20554955
- SEC31A: HTRIdb; PMID 20554955
- SEC31B: HTRIdb; PMID 20554955
- SEC61A2: HTRIdb; PMID 20554955
- SEC63: HTRIdb; PMID 20554955
- SECISBP2L: HTRIdb; PMID 20554955
- SEL1L (SEL1L adaptor subunit of SYVN1 ubiquitin ligase): HTRIdb; PMID 20554955
- SEL1L3: HTRIdb; PMID 20554955
- SELE: HTRIdb; PMID 20554955
- SELENBP1: HTRIdb; PMID 20554955
- SELENOS: HTRIdb; PMID 20554955
- SELL: HTRIdb; PMID 20554955
- SELP (selectin P): HTRIdb; PMID 20554955
- SELPLG: HTRIdb; PMID 20554955
- SEM1: HTRIdb; PMID 20554955
- SEMA4D: HTRIdb; PMID 20554955
- SENP3: HTRIdb; PMID 20554955
- SENP8: HTRIdb; PMID 20554955
- SEPHS1: HTRIdb; PMID 20554955
- SEPSECS: HTRIdb; PMID 20554955
- SEPTIN11: HTRIdb; PMID 20554955
- SEPTIN2: HTRIdb; PMID 20554955
- SEPTIN6: HTRIdb; PMID 20554955
- SEPTIN9: HTRIdb; PMID 20554955
- SERBP1: HTRIdb; PMID 20554955
- SERINC5: HTRIdb; PMID 20554955
- SERPINB1: HTRIdb; PMID 20554955
- SERPINB10: HTRIdb; PMID 20554955
- SERPINB8 (serpin family B member 8): HTRIdb; PMID 20554955
- SERTAD2: HTRIdb; PMID 20554955
- SESN1: HTRIdb; PMID 20554955
- SESN2: HTRIdb; PMID 20554955
- SESTD1 (SEC14 and spectrin domain containing 1): HTRIdb; PMID 20554955
- SETBP1: HTRIdb; PMID 20554955
- SETD1B: HTRIdb; PMID 20554955
- SETD2: HTRIdb; PMID 20554955
- SETD3: HTRIdb; PMID 20554955
- SETD4: HTRIdb; PMID 20554955
- SETD7: HTRIdb; PMID 20554955
- SETDB1: HTRIdb; PMID 20554955
- SEZ6: HTRIdb; PMID 20554955
- SF1 (splicing factor 1): HTRIdb; PMID 20554955
- SF3B1: HTRIdb; PMID 20554955
- SF3B2: HTRIdb; PMID 20554955
- SF3B3: HTRIdb; PMID 20554955
- SFMBT1: HTRIdb; PMID 20554955
- SFMBT2: HTRIdb; PMID 20554955
- SFR1: HTRIdb; PMID 20554955
- SFRP2: HTRIdb; PMID 20554955
- SFT2D2: HTRIdb; PMID 20554955
- SFTPB: HTRIdb; PMID 20554955
- SFXN1: HTRIdb; PMID 20554955
- SFXN4: HTRIdb; PMID 20554955
- SGK1: HTRIdb; PMID 20554955
- SGK3: HTRIdb; PMID 20554955
- SGMS1: HTRIdb; PMID 20554955
- SGTB: HTRIdb; PMID 20554955
- SH2B3: HTRIdb; PMID 20554955
- SH2D1A: HTRIdb; PMID 20554955
- SH2D7: HTRIdb; PMID 20554955
- SH3BGRL3: HTRIdb; PMID 20554955
- SH3BP5: HTRIdb; PMID 20554955
- SH3GLB1: HTRIdb; PMID 20554955
- SH3KBP1: HTRIdb; PMID 20554955
- SH3RF1: HTRIdb; PMID 20554955
- SH3RF3: HTRIdb; PMID 20554955
- SHC4: HTRIdb; PMID 20554955
- SHF: HTRIdb; PMID 20554955
- SHFL: HTRIdb; PMID 20554955
- SHISAL2A: HTRIdb; PMID 20554955
- SHLD1: HTRIdb; PMID 20554955
- SHLD2: HTRIdb; PMID 20554955
- SHOC2: HTRIdb; PMID 20554955
- SHOX2: HTRIdb; PMID 20554955
- SHQ1: HTRIdb; PMID 20554955
- SHTN1: HTRIdb; PMID 20554955
- SIAH2: HTRIdb; PMID 20554955
- SIK3: HTRIdb; PMID 20554955
- SIKE1: HTRIdb; PMID 20554955
- SIM1 (SIM bHLH transcription factor 1): HTRIdb; PMID 20554955
- SIM2: HTRIdb; PMID 20554955
- SIMC1: HTRIdb; PMID 20554955
- SINHCAF (SIN3-HDAC complex associated factor): HTRIdb; PMID 20554955
- SIPA1L1 (signal induced proliferation associated 1 like 1): HTRIdb; PMID 20554955
- SIPA1L2: HTRIdb; PMID 20554955
- SIRPG: HTRIdb; PMID 20554955
- SIRT4: HTRIdb; PMID 20554955
- SIX6 (SIX homeobox 6): HTRIdb; PMID 20554955
- SKA2: HTRIdb; PMID 20554955
- SKAP1 (src kinase associated phosphoprotein 1): HTRIdb; PMID 20554955
- SKAP2: HTRIdb; PMID 20554955
- SKIDA1: HTRIdb; PMID 20554955
- SLA: HTRIdb; PMID 20554955
- SLAIN1: HTRIdb; PMID 20554955
- SLAIN2: HTRIdb; PMID 20554955
- SLAMF1: HTRIdb; PMID 20554955
- SLAMF6: HTRIdb; PMID 20554955
- SLC10A1: HTRIdb; PMID 20554955
- SLC10A7: HTRIdb; PMID 20554955
- SLC11A2: HTRIdb; PMID 20554955
- SLC12A3 (solute carrier family 12 member 3): HTRIdb; PMID 20554955
- SLC12A6 (solute carrier family 12 member 6): HTRIdb; PMID 20554955
- SLC14A2: HTRIdb; PMID 20554955
- SLC15A4 (solute carrier family 15 member 4): HTRIdb; PMID 20554955
- SLC16A1: HTRIdb; PMID 20554955
- SLC16A10: HTRIdb; PMID 20554955
- SLC16A6: HTRIdb; PMID 20554955
- SLC16A7 (solute carrier family 16 member 7): HTRIdb; PMID 20554955
- SLC17A5 (solute carrier family 17 member 5): HTRIdb; PMID 20554955
- SLC17A7: HTRIdb; PMID 20554955
- SLC18A1: HTRIdb; PMID 20554955
- SLC18B1: HTRIdb; PMID 20554955
- SLC1A1: HTRIdb; PMID 20554955
- SLC1A7: HTRIdb; PMID 20554955
- SLC20A2: HTRIdb; PMID 20554955
- SLC22A3: HTRIdb; PMID 20554955
- SLC23A3: HTRIdb; PMID 20554955
- SLC24A2: HTRIdb; PMID 20554955
- SLC25A13 (solute carrier family 25 member 13): HTRIdb; PMID 20554955
- SLC25A15: HTRIdb; PMID 20554955
- SLC25A25: HTRIdb; PMID 20554955
- SLC25A26: HTRIdb; PMID 20554955
- SLC25A30: HTRIdb; PMID 20554955
- SLC25A4 (solute carrier family 25 member 4): HTRIdb; PMID 20554955
- SLC26A4 (solute carrier family 26 member 4): HTRIdb; PMID 20554955
- SLC26A8: HTRIdb; PMID 20554955
- SLC27A4: HTRIdb; PMID 20554955
- SLC28A3: HTRIdb; PMID 20554955
- SLC29A1: HTRIdb; PMID 20554955
- SLC2A14: HTRIdb; PMID 20554955
- SLC2A3: HTRIdb; PMID 20554955
- SLC2A7: HTRIdb; PMID 20554955
- SLC30A10: HTRIdb; PMID 20554955
- SLC30A4: HTRIdb; PMID 20554955
- SLC30A7: HTRIdb; PMID 20554955
- SLC31A1: HTRIdb; PMID 20554955
- SLC35A2: HTRIdb; PMID 20554955
- SLC35A3: HTRIdb; PMID 20554955
- SLC35B1: HTRIdb; PMID 20554955
- SLC35B2: HTRIdb; PMID 20554955
- SLC35D1: HTRIdb; PMID 20554955
- SLC35D4: HTRIdb; PMID 20554955
- SLC35F2: HTRIdb; PMID 20554955
- SLC35F3: HTRIdb; PMID 20554955
- SLC35G3: HTRIdb; PMID 20554955
- SLC37A1: HTRIdb; PMID 20554955
- SLC37A3 (solute carrier family 37 member 3): HTRIdb; PMID 20554955
- SLC38A1: HTRIdb; PMID 20554955
- SLC38A11: HTRIdb; PMID 20554955
- SLC38A2: HTRIdb; PMID 20554955
- SLC38A6: HTRIdb; PMID 20554955
- SLC39A10: HTRIdb; PMID 20554955
- SLC39A14: HTRIdb; PMID 20554955
- SLC39A7 (solute carrier family 39 member 7): HTRIdb; PMID 20554955
- SLC3A2: HTRIdb; PMID 20554955
- SLC44A4: HTRIdb; PMID 20554955
- SLC45A2: HTRIdb; PMID 20554955
- SLC45A4: HTRIdb; PMID 20554955
- SLC49A4: HTRIdb; PMID 20554955
- SLC4A10: HTRIdb; PMID 20554955
- SLC4A4: HTRIdb; PMID 20554955
- SLC4A8: HTRIdb; PMID 20554955
- SLC4A9: HTRIdb; PMID 20554955
- SLC52A1: HTRIdb; PMID 20554955
- SLC5A12: HTRIdb; PMID 20554955
- SLC5A6: HTRIdb; PMID 20554955
- SLC60A1: HTRIdb; PMID 20554955
- SLC6A15: HTRIdb; PMID 20554955
- SLC71A1: HTRIdb; PMID 20554955
- SLC7A11: HTRIdb; PMID 20554955
- SLC7A6 (solute carrier family 7 member 6): HTRIdb; PMID 20554955
- SLC9A6: HTRIdb; PMID 20554955
- SLC9A7: HTRIdb; PMID 20554955
- SLC9A9: HTRIdb; PMID 20554955
- SLC9B2: HTRIdb; PMID 20554955
- SLCO3A1: HTRIdb; PMID 20554955
- SLFN14: HTRIdb; PMID 20554955
- SLFN5: HTRIdb; PMID 20554955
- SLIT1: HTRIdb; PMID 20554955
- SLITRK1: HTRIdb; PMID 20554955
- SLMAP (sarcolemma associated protein): HTRIdb; PMID 20554955
- SLTM: HTRIdb; PMID 20554955
- SLX1B: HTRIdb; PMID 20554955
- SLX4IP: HTRIdb; PMID 20554955
- SMAD2: HTRIdb, KEGG; PMID 20554955
- SMAD3: HTRIdb; PMID 20554955
- SMAD4: HTRIdb; PMID 20554955
- SMAD7: HTRIdb; PMID 20554955
- SMAD9: HTRIdb; PMID 20554955
- SMAP1: HTRIdb; PMID 20554955
- SMAP2: HTRIdb; PMID 20554955
- SMARCA2: HTRIdb; PMID 20554955
- SMARCC1: HTRIdb; PMID 20554955
- SMC4: HTRIdb; PMID 20554955
- SMC6: HTRIdb; PMID 20554955
- SMCHD1: HTRIdb; PMID 20554955
- SMCO1: HTRIdb; PMID 20554955
- SMCO2: HTRIdb; PMID 20554955
- SMG1: HTRIdb; PMID 20554955
- SMG6: HTRIdb; PMID 20554955
- SMIM14: HTRIdb; PMID 20554955
- SMIM19: HTRIdb; PMID 20554955
- SMOX: HTRIdb; PMID 20554955
- SMPD3: HTRIdb; PMID 20554955
- SMTNL2 (smoothelin like 2): HTRIdb; PMID 20554955
- SMYD3: HTRIdb; PMID 20554955
- SNAPC1: HTRIdb; PMID 20554955
- SNAPC5: HTRIdb; PMID 20554955
- SND1: HTRIdb; PMID 20554955
- SNED1: HTRIdb; PMID 20554955
- SNHG12: HTRIdb; PMID 20554955
- SNRK: HTRIdb; PMID 20554955
- SNRNP27: HTRIdb; PMID 20554955
- SNRPA1: HTRIdb; PMID 20554955
- SNTB1: HTRIdb; PMID 20554955
- SNTN: HTRIdb; PMID 20554955
- SNUPN: HTRIdb; PMID 20554955
- SNX10: HTRIdb; PMID 20554955
- SNX15: HTRIdb; PMID 20554955
- SNX16: HTRIdb; PMID 20554955
- SNX29: HTRIdb; PMID 20554955
- SNX32: HTRIdb; PMID 20554955
- SNX33: HTRIdb; PMID 20554955
- SNX5: HTRIdb; PMID 20554955
- SNX6: HTRIdb; PMID 20554955
- SNX7: HTRIdb; PMID 20554955
- SNX9: HTRIdb; PMID 20554955
- SOAT1: HTRIdb; PMID 20554955
- SOCS2: HTRIdb; PMID 20554955
- SOD2: HTRIdb; PMID 20554955
- SORBS2: HTRIdb; PMID 20554955
- SORBS3: HTRIdb; PMID 20554955
- SORCS3 (sortilin related VPS10 domain containing receptor 3): HTRIdb; PMID 20554955
- SOS1: HTRIdb; PMID 20554955
- SOS2: HTRIdb; PMID 20554955
- SOX4: HTRIdb; PMID 20554955
- SOX5: HTRIdb; PMID 20554955
- SP100: HTRIdb; PMID 20554955
- SP140 (SP140 nuclear body protein): HTRIdb; PMID 20554955
- SP140L: HTRIdb; PMID 20554955
- SP4: HTRIdb; PMID 20554955
- SP6: HTRIdb; PMID 20554955
- SPACA5B: HTRIdb; PMID 20554955
- SPAG1: HTRIdb; PMID 20554955
- SPAG6: HTRIdb; PMID 20554955
- SPAG9 (sperm associated antigen 9): HTRIdb; PMID 20554955
- SPATA13: HTRIdb; PMID 20554955
- SPATA21: HTRIdb; PMID 20554955
- SPATA24: HTRIdb; PMID 20554955
- SPATA3: HTRIdb; PMID 20554955
- SPATA6: HTRIdb; PMID 20554955
- SPATA6L: HTRIdb; PMID 20554955
- SPATS2L (spermatogenesis associated serine rich 2 like): HTRIdb; PMID 20554955
- SPCS3: HTRIdb; PMID 20554955
- SPECC1L: HTRIdb; PMID 20554955
- SPEF2: HTRIdb; PMID 20554955
- SPEN (spen family transcriptional repressor): HTRIdb; PMID 20554955
- SPG11: HTRIdb; PMID 20554955
- SPIDR: HTRIdb; PMID 20554955
- SPINK5: HTRIdb; PMID 20554955
- SPMIP2: HTRIdb; PMID 20554955
- SPOCK1: HTRIdb; PMID 20554955
- SPOCK2: HTRIdb; PMID 20554955
- SPOP: HTRIdb; PMID 20554955
- SPOPL: HTRIdb; PMID 20554955
- SPPL2A: HTRIdb; PMID 20554955
- SPPL3: HTRIdb; PMID 20554955
- SPRED2: HTRIdb; PMID 20554955
- SPRING1: HTRIdb; PMID 20554955
- SPRY1: HTRIdb; PMID 20554955
- SPTBN1: HTRIdb; PMID 20554955
- SPTLC1: HTRIdb; PMID 20554955
- SPTLC2: HTRIdb; PMID 20554955
- SPTY2D1: HTRIdb; PMID 20554955
- SPZ1: HTRIdb; PMID 20554955
- SRBD1: HTRIdb; PMID 20554955
- SREBF2: HTRIdb; PMID 20554955
- SREK1IP1: HTRIdb; PMID 20554955
- SRGAP1 (SLIT-ROBO Rho GTPase activating protein 1): HTRIdb; PMID 20554955
- SRGAP2: HTRIdb; PMID 20554955
- SRGAP2B: HTRIdb; PMID 20554955
- SRGAP2C: HTRIdb; PMID 20554955
- SRGN: HTRIdb; PMID 20554955
- SRI: HTRIdb; PMID 20554955
- SRP19: HTRIdb; PMID 20554955
- SRPK1: HTRIdb; PMID 20554955
- SRPK2: HTRIdb; PMID 20554955
- SRSF12 (serine and arginine rich splicing factor 12): HTRIdb; PMID 20554955
- SRSF2: HTRIdb; PMID 20554955
- SRSF3: HTRIdb; PMID 20554955
- SRSF5: HTRIdb; PMID 20554955
- SS18: HTRIdb; PMID 20554955
- SSBP2: HTRIdb; PMID 20554955
- SSBP3: HTRIdb; PMID 20554955
- SSH2: HTRIdb; PMID 20554955
- ST3GAL1: HTRIdb; PMID 20554955
- ST6GAL1: HTRIdb; PMID 20554955
- ST6GALNAC3: HTRIdb; PMID 20554955
- ST7: HTRIdb; PMID 20554955
- ST7L: HTRIdb; PMID 20554955
- ST8SIA4 (ST8 alpha-N-acetyl-neuraminide alpha-2,8-sialyltransferase 4): HTRIdb; PMID 20554955
- ST8SIA6: HTRIdb; PMID 20554955
- STAG1: HTRIdb; PMID 20554955
- STAG2 (STAG2 cohesin complex component): HTRIdb; PMID 20554955
- STAG3L2: HTRIdb; PMID 20554955
- STAM: HTRIdb; PMID 20554955
- STAMBPL1: HTRIdb; PMID 20554955
- STAP1: HTRIdb; PMID 20554955
- STARD10: HTRIdb; PMID 20554955
- STARD13: HTRIdb; PMID 20554955
- STARD3NL: HTRIdb; PMID 20554955
- STAT1 (signal transducer and activator of transcription 1): HTRIdb; PMID 20554955
- STAT3: HTRIdb; PMID 20554955
- STAT4: HTRIdb; PMID 20554955
- STAT5A (signal transducer and activator of transcription 5A): HTRIdb, KEGG; PMID 20554955
- STAT5B (signal transducer and activator of transcription 5B): HTRIdb; PMID 20554955
- STAT6: HTRIdb; PMID 20554955
- STAU1: HTRIdb; PMID 20554955
- STAU2: HTRIdb; PMID 20554955
- STBD1: HTRIdb; PMID 20554955
- STEAP1: HTRIdb; PMID 20554955
- STEAP2: HTRIdb; PMID 20554955
- STIM2: HTRIdb; PMID 20554955
- STIP1: HTRIdb; PMID 20554955
- STK17A: HTRIdb; PMID 20554955
- STK17B: HTRIdb; PMID 20554955
- STK24: HTRIdb; PMID 20554955
- STK26: HTRIdb; PMID 20554955
- STK3: HTRIdb; PMID 20554955
- STK35: HTRIdb; PMID 20554955
- STK38: HTRIdb; PMID 20554955
- STK38L: HTRIdb; PMID 20554955
- STK39: HTRIdb; PMID 20554955
- STK4: HTRIdb; PMID 20554955
- STKLD1: HTRIdb; PMID 20554955

Transcription factor: FOXP3 (forkhead box P3)
